Organism: Homo sapiens
Source: UbiBrowser, known E3 ligase substrates

Substrates (2):
- EIF4E2 (eukaryotic translation initiation factor 4E family member 2): PMID 14623119
- SIM2 (SIM bHLH transcription factor 2): PMID 22199232

E3 family: RING
E3 ubiquitin ligase: ARIH1 (ariadne RBR E3 ubiquitin protein ligase 1)
